PBX2
Type: protein
Organism: Homo sapiens
Identifier: P40425
Protein name: Pre-B-cell leukemia transcription factor 2

Curated causal relations that act on it:
PBXIP1 (Pre-B-cell leukemia transcription factor-interacting protein 1) down-regulates the activity of PBX2 by binding.
  Evidence (PMID 24488098; Homo sapiens, HEK-293 cell): This protein that we have termed hematopoietic PBX-interacting protein (HPIP) is mainly localized in the cytosol and in small amounts in the nucleus. The region of PBX that interacts with HPIP includes both the homeodomain and immediate N-terminal flanking sequences. Strikingly, electrophoretic mobility shift assays revealed that HPIP inhibits the ability of PBX-HOX heterodimers to bind to target sequences.